E2F5
Organism: Homo sapiens
Identifier: Q15329
Protein name: Transcription factor E2F5

Regulation collected from pathway and interaction resources:
RBL2 (Retinoblastoma-like protein 2) activates E2F5 [CancerCellMap, HINT, HPRD, Lit-BM-17, NetPath, SPIKE, Wang; PMID 7760804, 16600870, 17531812, 11756542, 15838517]
CCNE2+CDK2 complex activates E2F5 [SIGNOR; PMID 10783242]
CDK2 (Cyclin-dependent kinase 2) activates E2F5 [SIGNOR, Wang, phosphoELM; PMID 10783242]
CREB1 (Cyclic AMP-responsive element-binding protein 1) activates E2F5 [SPIKE; PMID 20864035]
SMAD3 (SMAD family member 3) activates E2F5 [Cui2007, HPRD, NetPath, SPIKE, Wang; PMID 12150994]
SMAD4 (SMAD family member 4) activates E2F5 [CancerCellMap, NetPath, Wang; PMID 12150994]
Signalling regulators without a cited paper, each activates E2F5: CCNE1, SMAD2 [Wang]
AR (Androgen receptor) regulates transcription of E2F5 [HTRIdb; PMID 20610535]
TFDP3 (Transcription factor Dp family member 3) represses transcription of E2F5 [GOA; PMID 17062573]
hsa-miR-106b targets the mRNA of E2F5 [miRTarBase; PMID 23803041]
hsa-miR-181a-5p targets the mRNA of E2F5 [miRTarBase; PMID 24529171]
hsa-miR-205-3p targets the mRNA of E2F5 [ncRDeathDB; PMID 21454583]
hsa-miR-205-5p targets the mRNA of E2F5 [ncRDeathDB; PMID 21454583]
hsa-miR-544 targets the mRNA of E2F5 [miRTarBase; PMID 31579422]
hsa-miR-584 targets the mRNA of E2F5 [miRTarBase; PMID 32420810]
hsa-miR-98 targets the mRNA of E2F5 [miRTarBase; PMID 25422988]
Phosphorylation at Thr261 by CDK2 [SIGNOR; PMID 10783242]; CCNE2 [SIGNOR; PMID 10783242]
Binding partners, no direction known: CREBBP [HPRD, Wang; PMID 10783242]; E2F4 [CancerCellMap, NetPath, Wang; PMID 12150994]; E2F5 [CancerCellMap, HINT, NetPath; PMID 12150994, 28439018, 7760804]; EP300 [HPRD, Wang; PMID 12789259, 7760804]; JAG1 [Cui2007, Wang]; PTPN11 [Cui2007, Wang]; RB1 [ELM, HINT, IntAct; PMID 12502741, 16360038]; RBL1 [CancerCellMap, HINT, HPRD, NetPath, Wang; PMID 12150994, 28439018, 7760804, 7892279]; TFDP1 [CancerCellMap, DIP, HINT, HPRD, Lit-BM-17, NetPath, Wang; PMID 12150994, 7760804, 9464260, 28439018, 7892279, 27705803]

Intercellular roles and location: intracellular
NetPath pathways: Transforming growth factor beta (TGF-beta) receptor